gprc6a (ZFIN:ZDB-GENE-041217-22)
GO-CAM causal activity model. Organism: Danio rerio.

Annotated activities:
- gprc6a has amino acid binding [PMID 15537883]
- gprc6a has glutamate binding [PMID 15537883]
- gprc6a acts causally upstream of or within intracellular calcium ion homeostasis [PMID 15537883]